Acetoin degradation in Pseudomonas putida (Arthrobacter siderocapsulatus)

Class: Ketone degradation

Member: Dihydrolipoyllysine-residue acetyltransferase component of acetoin cleaving system, gene acoC, UniProt Q59695, EC 2.3.1.12
  N(6)-[(R)-dihydrolipoyl]-L-lysyl-[protein] + acetyl-CoA = N(6)-[(R)-S(8)-acetyldihydrolipoyl]-L-lysyl-[protein] + CoA [RHEA:17017]
  Cofactors: (R)-lipoate
